# ACTN4-PPARG complex

Organism: Homo sapiens
Source: CORUM
Cell line: HEK293 cells
Purification: coimmunoprecipitation; gst pull down
Reference: PMID 22351778

The non-FDA approved PPARG agonist ciglitazone enhances the interaction between PPARG with the wild-type ACTN4, but not the ACTN4 (LXXAA) mutant.

Subunits (2):
- ACTN4 (actinin alpha 4): Alpha-actinin-4
- PPARG (peroxisome proliferator activated receptor gamma): Peroxisome proliferator-activated receptor gamma

Functions: nucleus; cellular response to hormone stimulus; positive regulation of DNA-templated transcription
Disease: Using GST pulldown assays, it was shown that FSGS (focal segmental glomerulosclerosis)-linked ACTN4 mutants have a clear reduction in binding to PPARG.
Drugs: Using luciferase reporter gene experiments in CV-1 cells, it was shown that the (non-FDA approved) PPARG agonist ciglitazone increases the activity of the ACTN4-PPARG complex (PMID: 22351778).
